Curated chemical-gene interactions, Comparative Toxicogenomics Database
Organism: Danio rerio

Effects on cell and tissue processes:
- [1-Methyl-4-phenyl-1,2,3,6-tetrahydropyridine affects carboxylic acid metabolic process] which results in decreased abundance of the compound, in Embryo, Nonmammalian (PMID 38925209)
- nicotinamide-beta-riboside inhibits the reaction [[1-Methyl-4-phenyl-1,2,3,6-tetrahydropyridine affects carboxylic acid metabolic process] which results in decreased abundance of the compound], in Embryo, Nonmammalian (PMID 38925209)

Compound: methylsuccinic acid (MeSH C039138)
